# GRB2/SOS complex

Organism: Homo sapiens

## Subunits
Son of sevenless homolog 1 (SOS1, UniProt Q07889). Promotes the exchange of Ras-bound GDP by GTP
Growth factor receptor-bound protein 2 (GRB2, UniProt P62993). Isoform GRB3-3 does not bind to phosphorylated epidermal growth factor receptor (EGFR) but inhibits EGF-induced transactivation of a RAS-responsive element. Isoform GRB3-3 acts as a dominant negative protein over GRB2 and by suppressing proliferative signals, may trigger active programmed cell death

## Regulation
SHC-transforming protein 1 with phosphorylation activates (+) GRB2/SOS complex
GRB2/SOS complex activates (+) GTPase HRas with GTP